Pathway figure: Hyperphosphorylation and Cleavage at D421 Enhance Tau Secretion
Paper: Hyperphosphorylation and Cleavage at D421 Enhance Tau Secretion. Vanessa Plouffe, et al. PLoS One. 2012;7(5):e36873. PMC3352936, F7
Text mining of the figure suggests these Homo sapiens genes: CSF2, LAMC2, MAPT, TERC, TECR, ALPL

Caption: In AD, tau becomes hyperphosphorylated (1). This hyperphosphorylation would enhance its secretion by either exosomes/microvesicles or another unconventional secretory pathway (2). Extracellular hyperphosphorylated tau would be dephosphorylated by TNAP present at the plasma membrane (3) and this would result in an increase of dephosphorylated tau in the extracellular space (4). Dephosphorylated extracellular tau would activate the muscarinic receptors (5) and this would induce an increase of intracellular calcium (6), an event linked to the increase of tau hyperphosphorylation (7). This further increase of hyperphosphorylated tau would initiate a vicious circle that would enhance tau secretion.
